# Integrin alpha1beta1 signaling
KEGG network element N01987, Homo sapiens
Type: Reference

[Definition]
(COL,LAM) -> ITGA1+ITGB1 -> (Adaptor,FAK,Src)

[Steps]
Step 1: (COL,LAM) (((COL1A1, COL1A2, COL2A1, COL4A1, COL4A2, COL4A3, COL4A4, COL4A5, COL4A6, COL6A1, COL6A2, COL6A3, COL9A1, COL9A2, COL9A3, COL6A6, COL6A5), (LAMC3, LAMB4, LAMA1, LAMA2, LAMA3, LAMA4, LAMA5, LAMB1, LAMB2, LAMB3, LAMC1, LAMC2))) activates ITGA1+ITGB1.
Step 2: ITGA1+ITGB1 activates (Adaptor,FAK,Src) ((((FLNA, FLNB), (TLN1, TLN2), (ACTN4, ACTN1), PXN, VCL, (FERMT1, FERMT2, FERMT3), (PARVA, PARVB, PARVG), (LIMS1, LIMS2)), PTK2, SRC)).

[Genes]
- COL1A1; collagen type I alpha 1 chain (GeneID 1277)
- COL1A2; collagen type I alpha 2 chain (GeneID 1278)
- COL2A1; collagen type II alpha 1 chain (GeneID 1280)
- COL4A1; collagen type IV alpha 1 chain (GeneID 1282)
- COL4A2; collagen type IV alpha 2 chain (GeneID 1284)
- COL4A3; collagen type IV alpha 3 chain (GeneID 1285)
- COL4A4; collagen type IV alpha 4 chain (GeneID 1286)
- COL4A5; collagen type IV alpha 5 chain (GeneID 1287)
- COL4A6; collagen type IV alpha 6 chain (GeneID 1288)
- COL6A1; collagen type VI alpha 1 chain (GeneID 1291)
- COL6A2; collagen type VI alpha 2 chain (GeneID 1292)
- COL6A3; collagen type VI alpha 3 chain (GeneID 1293)
- COL9A1; collagen type IX alpha 1 chain (GeneID 1297)
- COL9A2; collagen type IX alpha 2 chain (GeneID 1298)
- COL9A3; collagen type IX alpha 3 chain (GeneID 1299)
- COL6A6; collagen type VI alpha 6 chain (GeneID 131873)
- COL6A5; collagen type VI alpha 5 chain (GeneID 256076)
- LAMC3; laminin subunit gamma 3 (GeneID 10319)
- LAMB4; laminin subunit beta 4 (GeneID 22798)
- LAMA1; laminin subunit alpha 1 (GeneID 284217)
- LAMA2; laminin subunit alpha 2 (GeneID 3908)
- LAMA3; laminin subunit alpha 3 (GeneID 3909)
- LAMA4; laminin subunit alpha 4 (GeneID 3910)
- LAMA5; laminin subunit alpha 5 (GeneID 3911)
- LAMB1; laminin subunit beta 1 (GeneID 3912)
- LAMB2; laminin subunit beta 2 (GeneID 3913)
- LAMB3; laminin subunit beta 3 (GeneID 3914)
- LAMC1; laminin subunit gamma 1 (GeneID 3915)
- LAMC2; laminin subunit gamma 2 (GeneID 3918)
- ITGA1; integrin subunit alpha 1 (GeneID 3672)
- ITGB1; integrin subunit beta 1 (GeneID 3688)
- FLNA; filamin A (GeneID 2316)
- FLNB; filamin B (GeneID 2317)
- TLN1; talin 1 (GeneID 7094)
- TLN2; talin 2 (GeneID 83660)
- ACTN4; actinin alpha 4 (GeneID 81)
- ACTN1; actinin alpha 1 (GeneID 87)
- PXN; paxillin (GeneID 5829)
- VCL; vinculin (GeneID 7414)
- FERMT1; FERM domain containing kindlin 1 (GeneID 55612)
- FERMT2; FERM domain containing kindlin 2 (GeneID 10979)
- FERMT3; FERM domain containing kindlin 3 (GeneID 83706)
- PARVA; parvin alpha (GeneID 55742)
- PARVB; parvin beta (GeneID 29780)
- PARVG; parvin gamma (GeneID 64098)
- LIMS1; LIM zinc finger domain containing 1 (GeneID 3987)
- LIMS2; LIM zinc finger domain containing 2 (GeneID 55679)
- PTK2; protein tyrosine kinase 2 (GeneID 5747)
- SRC; SRC proto-oncogene, non-receptor tyrosine kinase (GeneID 6714)

[Network maps]
- Integrin signaling (nt06548)

[Pathways]
- Integrin signaling (hsa04518)

[References]
- Goodman SL and Picard M. Integrins as therapeutic targets. Trends Pharmacol Sci 33:405-12 (2012) doi:10.1016/j.tips.2012.04.002
- Takada Y et al. The integrins. Genome Biol 8:215 (2007) doi:10.1186/gb-2007-8-5-215
- Pang X et al. Targeting integrin pathways: mechanisms and advances in therapy. Signal Transduct Target Ther 8:1 (2023) doi:10.1038/s41392-022-01259-6
